Pathway figure: Fibroblast Memory in Development, Homeostasis and Disease
Paper: Fibroblast Memory in Development, Homeostasis and Disease. Thomas Kirk, et al. Cells. 2021 Nov;10(11):2840. PMC8616330, F2
Possible Homo sapiens genes, matched automatically to the figure's text: ATOH7, STAT1, TGFB1, TGFB2, TGFB3, CALM1, CALM2, CALM3, KRIT1, CAMKMT

Caption: Types of fibroblast memory: (a) positional memory is established during development and is largely driven by Hox gene expression. The expression of region specific Hox genes is maintained by autoregulatory loops, modifications to DNA and histones and by ncRNA inhibiting expression of specific Hox genes; (b) mechanical memory: fibroblasts are linked to the external mechanical environment of the ECM by integrins and other adhesion receptors. Mechanical strain transmitted via the cytoskeleton can directly influence chromatin accessibility and gene transcription. Beside chromatin modifications, mechanical memory is maintained through expression of miRNAs (e.g., miR-21), sustained TF activity such as NFκB and YAP/TAZ, and positive feedback loops such as contraction induced release of latent TGF-β from the ECM; (c) inflammatory memory: fibroblasts sense the inflammatory state through pattern recognition and cytokine receptors. Memory is maintained through modifications to DNA and histones, sustained TF and signalling pathway activity, such as the JAK/STAT pathway, and possibly through miRNAs; (d) metabolic memory in fibroblasts is maintained by modifications to DNA and histones, sustained TF activity, an autocrine TGF-β feedback loop and positive feedback involving altered mitochondrial signalling and cellular metabolite levels.
